Reaction: aldehydo-L-arabinose (MNXM734859) = L-Ribulose (MNXM735691)
Not balanced or not checked.
Compounds:
- aldehydo-L-arabinose (MNXM734859; chebi:6182), C5H10O5, charge 0, SMILES O=C[C@H](O)[C@@H](O)[C@@H](O)CO
- L-Ribulose (MNXM735691; biggM:rbl__L)

The same reaction in each source database:
- BiGG: L-Ribulose = L-Arabinose

Names: L-arabinose isomerase; xylose isomerase
EC numbers: 5.3.1.4 (L-arabinose isomerase); 5.3.1.5 (xylose isomerase)
Source identifiers: BiGG ARAI
MetaNetX MNXR153009
